S-adenosyl-L-methionine biosynthesis in Paracoccus denitrificans (strain Pd 1222)

Class: Amino-acid biosynthesis

Sub-pathway: S-adenosyl-L-methionine from L-methionine
Step 1 of 1: S-adenosylmethionine synthase, gene metK (Pden_1873), UniProt A1B374, EC 2.5.1.6
  L-methionine + ATP + H2O = S-adenosyl-L-methionine + phosphate + diphosphate [RHEA:21080]
  Cofactors: Mg(2+), K(+)
  Location: Cytoplasm
  Evidence for the pathway: by sequence model
